SBML model, repository sybila/bn-ck-analysis: Neurotransmitter Signaling Pathway

Publication: PMID 17010384

Background A Boolean network is a simple computational model that may provide insight into the overall behavior of genetic networks and is represented by variables with two possible states (on/off), of the individual nodes/genes of the network. In this study, a Boolean network model has been used to simulate a molecular pathway between two neurotransmitter receptor, dopamine and glutamate receptor, systems in order to understand the consequence of using logic gate rules between nodes, which have two possible states (active and inactive). Results The dynamical properties of this Boolean network model of the biochemical pathway shows that, the pathway is stable and that, deletion/knockout of certain biologically important nodes cause significant perturbation to this network. The analysis clearly shows that in addition to the expected components dopamine and dopamine receptor 2 (DRD2), Ca2+ ions play a critical role in maintaining stability of the pathway. Conclusion So this method may be useful for the identification of potential genetic targets, whose loss of function in biochemical pathways may be responsible for disease onset. The molecular pathway considered in this study has been implicated with a complex disorder like schizophrenia, which has a complex multifactorial etiology.

Compartments: cytosol

Species
- DARPP32: symbol S_1; initial 0; levels 0-1. Protein phosphatase 1 regulatory subunit 1B UniProt ID:Q9UD71
- Protein_Kinase_A: symbol S_2; initial 0; levels 0-1. Holoenzyme consisting of a regulatory subunit dimer and a catalytic subunit bound to each regulatory subunit. Isoforms of the catalytic subunits:
- Adenylate_cyclase: symbol S_3; initial 0; levels 0-1. Adenylate cyclase type 9 UnitProt ID: O60503
- Packaging_Proteins: symbol S_4; initial 0; levels 0-1
- Tryosine_hydroxylase: symbol S_5; initial 0; levels 0-1. Tyrosine 3-monooxygenase, UniProt ID: P07101
- Calcium: symbol S_6; initial 0; levels 0-1. Calcium Ion PubChem ID: CID 271
- Dopamine_Receptor_1: symbol S_7; initial 0; levels 0-1. UniProt ID: P21728 D(1A) domaine receptor
- Exocytosis: symbol S_8; initial 0; levels 0-1. A form of active and bulk transport that enables cells to expell molecules, such as neurotransmitters, out of the cell.
- Calcineurin: symbol S_9; initial 0; levels 0-1. Heterodimer composed of one catalytic subunit and one regulatory subunit. There are three isoforms of the catalytic subunit:
- Dopamine_Receptor_2: symbol S_10; initial 0; levels 0-1. D(2) dopamine receptor UniProt ID: P14416
- Phospholipase_C: symbol S_11; initial 0; levels 0-1. Membrane Associated: Phospholipase A2, membrane associated, UniProt ID: P14555 or cytosolic: Cytosolic phospholipase A2,
- Dopamine: symbol S_12; initial 0; levels 0-1. PubChem ID: CID 681
- Glutamate_Receptor: symbol S_13; initial 0; levels 0-1. Glutamate Receptor 1 UniProt ID: P42261
- COMT: symbol S_14; initial 0; levels 0-1. COMT protein UniProt ID: Q9BWC7
- Protein_Phosphatase_1: symbol S_15; initial 0; levels 0-1. Each protein phosphatase 1 molecule consists of a catalytic subunit and one or several regulatory subunits. Isoforms of the catalytic subunit
- Glutamate: symbol S_16; initial 0; levels 0-1. PubChem ID: CID 23672308

Logical rules
- DARPP32: level 1 if S_2 = 1 and not (S_9 = 1); otherwise 0
   inputs: Protein_Kinase_A (activates), Calcineurin (inhibits)
   DARPP32 is activated by protein kinase A and not by calcineurin [1].
- Protein_Kinase_A: level 1 if S_3 = 1; otherwise 0
   inputs: Adenylate_cyclase (activates)
   Adenylate cyclase directly activates protein kinase A [1].
- Adenylate_cyclase: level 1 if S_7 = 1 and not (S_10 = 1); otherwise 0
   inputs: Dopamine_Receptor_1 (activates), Dopamine_Receptor_2 (inhibits)
   Adenylate cyclase is activated by dopamine receptor 1 and not by dopamine receptor 2 [1].
- Packaging_Proteins: level 1 if S_13 = 1; otherwise 0
   inputs: Glutamate_Receptor (activates)
   Activation of glutamate receptor results in activation of the packaging proteins [1].
- Tryosine_hydroxylase: level 1 if S_5 = 1; otherwise 0
   inputs: Tryosine_hydroxylase (activates)
   Tyrosine hydroxylase activates itself [1].
- Calcium: level 1 if S_11 = 1 or S_13 = 1; otherwise 0
   inputs: Glutamate_Receptor (activates), Phospholipase_C (activates)
   Calcium is activated by either phospholipase C or glutamate receptor [1].
- Dopamine_Receptor_1: level 1 if S_12 = 1; otherwise 0
   inputs: Dopamine (activates)
   Dopamine directly activates dopamine receptor 1 [1].
- Exocytosis: level 1 if S_4 = 1; otherwise 0
   inputs: Packaging_Proteins (activates)
   Presence of packaging proteins causes exocytosis [1].
- Calcineurin: level 1 if S_6 = 1; otherwise 0
   inputs: Calcium (activates)
   The intracellular calcium activates calcineurin [1,2].
- Dopamine_Receptor_2: level 1 if S_12 = 1; otherwise 0
   inputs: Dopamine (activates)
   Dopamine directly activates dopamine receptor 2 [1].
- Phospholipase_C: level 1 if S_10 = 1; otherwise 0
   inputs: Dopamine_Receptor_2 (activates)
   The dopamine receptor 2 directly activates phospholipase C [1].
- Dopamine: level 1 if S_5 = 1 and not (S_14 = 1); otherwise 0
   inputs: Tryosine_hydroxylase (activates), COMT (inhibits)
   Tyrosine hydroxylase up-regulates dopamine, and COMT down-regulates dopamine. Tyrosine hydroxylase and not COMT activates dopamine [1].
- Glutamate_Receptor: level 1 if S_2 = 1 and S_16 = 1 and not (S_15 = 1); otherwise 0
   inputs: Protein_Phosphatase_1 (inhibits), Protein_Kinase_A (activates), Glutamate (activates)
   The activation of glutamate receptor, needs the presence of both protein kinase A and the ligand, glutamate therefore, a ??AND?? gate between protein kinase A and glutamate, ??AND NOT?? protein phosphatase 1 [1].
- COMT: level 1 if S_12 = 1; otherwise 0
   inputs: Dopamine (activates)
   Dopamine directly activates COMT [1].
- Protein_Phosphatase_1: level 1 if not (S_1 = 1); otherwise 0
   inputs: DARPP32 (inhibits)
   DARPP32 inhibits protein phosphatase 1 [1].
- Glutamate: level 1 if S_16 = 1; otherwise 0
   inputs: Glutamate (activates)
   Glutamate activates itself [1].